Pathway figure: Metabolomic profile of the Brucella anthropi MAPB-9 exposed to biphenyl
Paper: Metabolomic profiling of biphenyl-induced stress response of Brucella anthropi MAPB-9. Monika Sandhu, et al. Sci Rep. 2025;15(NA). PMC11972406, F7
Automatic matches of the figure's words to Homo sapiens gene names (unchecked): ATP8A2, SOCS2, BRCA2, FANCD2, PSEN1, WDTC1

Caption: Overview of the metabolomic profile of the Brucella anthropi MAPB-9 exposed to biphenyl. The red-colored compounds shown in the image represent metabolites formed or upregulated during the biphenyl degradation pathway. The red arrow indicates the high level of metabolite in the extract of MAPB-9 supplemented with biphenyl. In the presence of biphenyl, the induction of biphenyl degrading enzyme leads to the accumulation and identification of metabolites that are converted to pyruvic acid via 4-hydroxy-2-oxovalerate aldolase. The pyruvic acid leads to the formation of acetyl CoA, which enters the TCA cycle and glyoxylate cycle. Glyoxylate pathway metabolites such as oxalate and glycolic acid were identified to be upregulated to conserve energy. The presence of lactic acid, malonic, 2,3 butanediol, and acetoin indicated the occurrence of the fermentation. Some metabolites found in the composition of exopolysaccharide and biosurfactant were also identified, showing the biphenyl-induced cell’s adaptive behavior
